SNW1: pathway-derived functional interactions
Reactome functional interaction network. Organism: Homo sapiens.

- SNW1 acts on [catalysis, same complex, shared input] C9ORF78, CACTIN, CASC3, CWC25, CWF19L2, DDX41, DHX35, DHX38, DHX8, FAM32A, FAM50A, GCFC2, GPATCH1, LENG1, MAGOH, MAGOHB, NKAP, NSRP1, PPIG, PPIL4, PPWD1, PRKRIP1, PRPF18, RBM8A, SDE2, SLU7, STEEP1, SYF2, TFIP11, UPF3B, WDR70, YJU2.
- SNW1 acts on and is acted on by [catalysis, same complex, shared input] DHX15.
- SNW1 is acted on by [catalysis, same complex, shared input] ACIN1, ALYREF, BUD13, CDC40, CHERP, DDX23, DDX39B, DDX42, DDX46, DDX5, DHX9, EFTUD2, FUS, GTF2F1, GTF2F2, HNRNPA1, HNRNPA2B1, HNRNPA3, HNRNPC, HNRNPD, HNRNPF, HNRNPH1, HNRNPH2, HNRNPK, HNRNPL, HNRNPM, HNRNPR, HNRNPU, MFAP1, MTREX, NCBP1, NCBP2, PCBP1, PCBP2, PHF5A, PNN, POLR2A, POLR2B, POLR2C, POLR2D, POLR2E, POLR2F, POLR2G, POLR2H, POLR2I, POLR2J, POLR2K, POLR2L, PQBP1, PRPF6, PRPF8, PTBP1, PUF60, RBM10, RBM17, RBMX, RBMX2, RNPS1, SAP18, SF3A1, SF3A2, SF3A3, SF3B1, SF3B2, SF3B3, SF3B4, SF3B5, SF3B6, SMNDC1, SNIP1, SNRNP200, SNRNP40, SNRPA1, SNRPB, SNRPB2, SNRPD1, SNRPD2, SNRPD3, SNRPE, SNRPF, SNRPG, SNRPN, SRRM1, SRRM2, SRRT, SRSF1, SRSF10, SRSF11, SRSF12, SRSF2, SRSF3, SRSF4, SRSF5, SRSF6, SRSF7, SRSF8, SRSF9, TRA2B, TXNL4A, U2AF1, U2AF1L4, U2AF2, U2SURP, WBP11, YBX1.
- SNW1 is acted on by [catalysis, shared input] IK, PRPF38A, SMU1, TCERG1, UBL5, WBP4, ZMAT2.
- SNW1 is functionally linked, without direction, to [same complex, same reaction, shared input] CREBBP, MAML1, MAML2, MAML3, NOTCH3, RBPJ.
- SNW1 is functionally linked, without direction, to [same complex, shared input] ATP1B4, BCAS2, CCDC12, CCNC, CDC5L, CDK8, CTNNBL1, CWC15, CWC22, CWC27, DHX16, EIF4A3, EP300, GPKOW, HDAC1, HDAC10, HDAC3, HDAC5, HDAC7, HDAC9, HSPA8, KAT2B, NCOR1, NCOR2, NOTCH1, NOTCH2, NOTCH4, PLRG1, PPIL1, PPIL2, PPIL3, PRPF19, RNF113A, RUNX3, TBL1X, TBL1XR1.
- SNW1 is functionally linked, without direction, to [same complex] AQR, BUD31, CCAR1, CD2BP2, CLP1, CPSF1, CPSF2, CPSF3, CPSF4, CPSF6, CPSF7, CRNKL1, CSTF1, CSTF2, CSTF2T, CSTF3, DNAJC8, ELAVL1, ELAVL2, FIP1L1, HNRNPA0, HNRNPUL1, ISY1, MED1, NUDT21, PABPN1, PAPOLA, PCF11, PPIE, PRCC, RBM22, RBM5, SUGP1, SYMPK, WDR33, XAB2, ZNF830.
- SNW1 is functionally linked, without direction, to [same reaction] ARID1A, BAF53A, BAZ1B, CCND1, CHAF1A, E2F1, E2F3, ELF3, FGFR1, MSGN1, RXRA, SMAD2, SMAD3, SMAD4, SMARCC2, SUPT16H, TBXT, TFDP1, TFDP2, TOP2B, WNT3A, WWTR1.